ModelSEED model template for fungi. Each reaction is followed by the functional roles that bring it into a model.

NADH + O2 + 3 H+ + Anthranilate <=> NAD + CO2 + NH3 + Catechol (rxn00594; conditional)
NADPH + O2 + 3 H+ + Anthranilate <=> NADP + CO2 + NH3 + Catechol (rxn00595; conditional)
NADPH + O2 + 2 H+ + Anthranilate <=> NADP + NH3 + 2,3-Dihydroxybenzoate (rxn00722; conditional)
H+ + 2,3-Dihydroxybenzoate <=> CO2 + Catechol (rxn00592; conditional)
ATP + CoA + Anthranilate <=> PPi + AMP + Anthranilyl-CoA (rxn00723; conditional)
2 NADH + O2 + 2 H+ + Anthranilyl-CoA <=> H2O + 2 NAD + 2-Amino-5-oxo-cyclohex-1-enecarboxy-CoA (rxn02808; conditional)
2 H2O + H+ + 2-Amino-5-oxo-cyclohex-1-enecarboxy-CoA <=> CoA + CO2 + NH3 + 1,4-Cyclohexanedione (rxn03835; gapfilling)
H2O + Benzoyl phosphate <=> Phosphate + H+ + Benzoate (rxn01034; conditional)
NADPH + O2 + H+ + Benzoate => H2O + NADP + 4-Hydroxybenzoate (rxn00959; conditional)
H+ + 4-Hydroxybenzoate <=> CO2 + Phenol (rxn00921; conditional)
NADPH + O2 + H+ + Phenol <=> H2O + NADP + Catechol (rxn00586; conditional)
NADH + O2 + 2 H+ + ABEE <=> H2O + NAD + CO2 + p-Aminophenol (rxn01863; conditional)
NADPH + O2 + 2 H+ + ABEE <=> H2O + NADP + CO2 + p-Aminophenol (rxn01864; conditional)
H+ + 4-Hydroxybenzoylformate <=> CO2 + p-Hydroxybenzaldehyde (rxn01933; conditional)
O2 + Vanillyl alcohol <=> H2O2 + Vanillin (rxn02065; conditional)
  requires: vanillyl-alcohol oxidase (EC 1.1.3.38)
H2O + NAD + Vanillin <=> NADH + 2 H+ + Vanillate (rxn03969; conditional)
NADH + O2 + H+ + Vanillate <=> H2O + NAD + Formaldehyde + Protocatechuate (rxn03586; conditional)
O2 + Protocatechuate <=> H+ + 4-Carboxy-2-hydroxymuconate semialdehyde (rxn01193; conditional)
  requires: protocatechuate 4,5-dioxygenase (EC 1.13.11.8)
2-Hydroxy-2-hydropyrone-4,6-dicarboxylate <=> 4-Carboxy-2-hydroxymuconate semialdehyde (rxn03097; conditional)
NAD + 2-Hydroxy-2-hydropyrone-4,6-dicarboxylate <=> NADH + H+ + 2-Pyrone-4,6-dicarboxylate (rxn02981; conditional)
  requires: 2-hydroxy-4-carboxymuconate semialdehyde hemiacetal dehydrogenase (EC 1.1.1.312)
H2O + 2-Pyrone-4,6-dicarboxylate <=> H+ + 4-Carboxy-2-hydroxyhexa-2,4-dienedioate (rxn02980; conditional)
H2O + 4-Nitrophenyl phosphate => Phosphate + PNP (rxn02166; conditional)
  requires: Alkaline phosphatase (EC 3.1.3.1)
NADH + O2 + H+ + PNP <=> H2O + NAD + 4-Nitrocatechol (rxn02165; conditional)
H+ + Gallate <=> CO2 + Pyrogallol (rxn02324; conditional)
Pyrogallol <=> Phloroglucinol (rxn02992; conditional)
  requires: pyrogallol hydroxytransferase (EC 1.97.1.2)
(S)-Mandelate <=> (R)-Mandelate (rxn02688; conditional)
O2 + Tetrahydrobiopterin + (S)-Mandelate <=> H2O + Dihydrobiopterin + (S)-4-Hydroxymandelate (rxn02690; conditional)
O2 + H+ + (S)-4-Hydroxymandelate <=> CO2 + H2O2 + p-Hydroxybenzaldehyde (rxn01934; conditional)
  requires: 4-hydroxymandelate oxidase (EC 1.1.3.19)
O2 + 3-O-Methylgallate <=> H+ + Methanol + 2-Pyrone-4,6-dicarboxylate (rxn02983; conditional)
  requires: protocatechuate 4,5-dioxygenase (EC 1.13.11.8)
O2 + 4-Sulfocatechol <=> 2 H+ + 3-Sulfomuconate (rxn03590; gapfilling)
H+ + 3-Sulfomuconate <=> 4-Sulfolactone (rxn03695; conditional)
H2O + 4-Sulfolactone <=> H+ + Sulfite + Maleylacetate (rxn03720; gapfilling)
NADP + Dihydrophloroglucinol <=> NADPH + Phloroglucinol (rxn03619; conditional)
o-Aminophenol <=> N-Hydroxyarylamine (rxn03684; conditional)
NADH + 2 H+ + Hydroxybenzoquinone <=> NAD + Hydroxyquinol (rxn03699; conditional)
  requires: 2-hydroxy-1,4-benzoquinone reductase (EC 1.6.5.7)
NADPH + H+ + Nitrobenzol <=> H2O + NADP + Nitrosobenzene (rxn03701; conditional)
NADPH + H+ + Nitrosobenzene <=> NADP + N-Hydroxyarylamine (rxn03700; conditional)
O2 + o-Aminophenol <=> 2-Aminomuconate semialdehyde (rxn03705; gapfilling)
H2O + DNTP <=> H+ + PNP + DETP (rxn03721; conditional)
NADPH + O2 + H+ + PNP <=> H2O + NADP + Nitrite + Chinone (rxn03571; conditional)
NADPH + H+ + Chinone <=> NADP + Quinol (rxn03558; conditional)
  requires: p-benzoquinone reductase (NADPH) (EC 1.6.5.6)
NADPH + O2 + H+ + Quinol <=> H2O + NADP + Hydroxyquinol (rxn04666; conditional)
H2O + Aminoparathion <=> H+ + p-Aminophenol + DETP (rxn03781; gapfilling)
H2O + DETP <=> H+ + H2S + Diethylphosphoric acid (rxn03782; gapfilling)
H2O + Paraoxon <=> H+ + PNP + Diethylphosphoric acid (rxn03837; conditional)
2 H2O + Cyanobenzene <=> NH3 + Benzoate (rxn03870; conditional)
ATP + CoA + Benzoate <=> PPi + AMP + Benzoyl-CoA (rxn01035; conditional)
  requires: benzoate---CoA ligase (EC 6.2.1.25)
H2O + Cyanobenzene <=> Benzamide (rxn03875; conditional)
H2O + Benzamide => NH3 + Benzoate (rxn03869; conditional)
  requires: Aliphatic amidase amiE (EC 3.5.1.4)
H2O + (R)-Mandelamide <=> NH3 + (R)-Mandelate (rxn04033; conditional)
3-Hydroxyaminophenol <=> Aminohydroquinone (rxn04795; conditional)
FMN + (S)-Mandelate <=> FMNH2 + Benzoylformate (rxn07479; conditional)
  requires: (S)-mandelate dehydrogenase (EC 1.1.99.31)
H+ + Benzoylformate <=> CO2 + Benzaldehyde (rxn01294; conditional)
2 NADPH + 2 H+ + o-Nitrobenzoate <=> H2O + 2 NADP + o-Hydroxylaminobenzoate (rxn07541; conditional)
o-Hydroxylaminobenzoate <=> 3-Hydroxyanthranilate (rxn07544; conditional)
ATP + CoA + Cyclopropanecarboxylate <=> ADP + Phosphate + Cyclopropanecarboxyl-CoA (rxn07619; conditional)
H2O + Dihydrophloroglucinol <=> 3-Hydroxy-5-oxohexanoate (rxn07622; conditional)
Acetyl-CoA + 3-Hydroxy-5-oxohexanoate <=> Acetate + 3-Hydroxy-5-oxohexanoyl-CoA (rxn07623; conditional)
CoA + 3-Hydroxy-5-oxohexanoyl-CoA <=> Acetyl-CoA + (S)-3-Hydroxybutyryl-CoA (rxn07624; conditional)
(S)-3-Hydroxybutyryl-CoA => H2O + Crotonyl-CoA (rxn02167; conditional)
  requires: Enoyl-CoA hydratase (EC 4.2.1.17)
Cyclopropanecarboxyl-CoA <=> Crotonyl-CoA (rxn07620; conditional)
NADPH + O2 + H+ + Thiobenzamide <=> H2O + NADP + Thiobenzamide S-oxide (rxn07627; conditional)
NADPH + O2 + Thiobenzamide S-oxide <=> H2O + NADP + Thiobenzamide S,S-dioxide (rxn07628; conditional)
ATP + CoA + 4-Hydroxybenzoate <=> PPi + AMP + 4-Hydroxybenzoyl-CoA (rxn00964; conditional)
2 NADPH + O2 + 2 H+ + Anthranilyl-CoA <=> H2O + 2 NADP + 2-Amino-5-oxo-cyclohex-1-enecarboxy-CoA (rxn02809; conditional)
NADP + 2-Hydroxy-2-hydropyrone-4,6-dicarboxylate <=> NADPH + H+ + 2-Pyrone-4,6-dicarboxylate (rxn02982; conditional)
  requires: 2-hydroxy-4-carboxymuconate semialdehyde hemiacetal dehydrogenase (EC 1.1.1.312)
H2O + CO2 + Phenylphosphate <=> Phosphate + H+ + 4-Hydroxybenzoate (rxn03882; conditional)
H+ + Cbl + Vanillate <=> Protocatechuate + Methylcobalamin (rxn07483; conditional)
H2O + ATP + Phenol <=> Phosphate + AMP + 2 H+ + Phenylphosphate (rxn12009; conditional)

Name of this pathway: Aminobenzoate degradation